Cyr61: innate immunity interactions
Curated in InnateDB. Organism: Mus musculus.

Foxa1 physically associates with Cyr61 promoter (physical association; Cyr61 DNA). chromatin immunoprecipitation assay, hepatoma cell line, PMID 14521963